# CLEC6A (C-type lectin domain containing 6A)

Organism: Homo sapiens
Source: PhosphoSitePlus regulatory sites

Modified sites with a known effect (1):
- K12 ubiquitylation: QQPQSTEkRGWLSLR | function: protein degradation | note: negative regulation of antifungal immune response | PMID 27432944

Protein type: Membrane protein, integral
UniProt: Q6EIG7
